Candidate Homo sapiens genes, from OCR of the figure and alias matching: TNFSF14

Caption: Metabolic scheme for engineering Synechocystis strains. D-xylose enters the transformant strains by means of native and heterologous transporters. Direction of entry of sugars, water, inorganic carbon (CO2), and light into the cell is shown as dotted arrows. D-xylose is converted to D-xylulose by D-xylose isomerase (XylA) in the presence of manganese ions (Mn+2). D-xylulose is further converted to D-xylulose 5-phosphate by the action of D-xylulokinase (XylB) in the presence of magnesium ions (Mg+2). D-xylulose 5-phosphate then enters the PPP. Bidirectional arrows indicate a reversible reaction or ability of an intermediate to enter and exit a pathway. Unidirectional arrows indicate a non-reversible reaction or the ability of an intermediate to either enter or exit a pathway. Dashed arrows indicate the involvement of one or more intermediates. Other abbreviations: CBB cycle, Calvin–Benson–Bassham cycle; ATP, adenosine triphosphate; NADPH, nicotinamide adenine dinucleotide phosphate; Gly-3P, glyceraldehyde 3-phosphate; D-fru-6P, D-fructose 6-phosphate; D-glu-6P, D-glucose 6-phosphate; TCA cycle, tricarboxylic acid cycle.
Paper: Metabolic Engineering and Comparative Performance Studies of Synechocystis sp. PCC 6803 Strains for Effective Utilization of Xylose. Saurabh Ranade, et al. Front Microbiol. 2015;6:1484. PMC4689873, F1
Pathway figure: Metabolic scheme for engineering Synechocystis strains
